MetaCyc pathway class: Adenosylcobamide Biosynthesis

ModelSEED biochemistry holds 88 reactions in this class.

Broader classes: Cobamide de novo Biosynthesis; Cobamide Biosynthesis; Vitamin Biosynthesis; Cofactor, Prosthetic Group, Electron Carrier, and Vitamin Biosynthesis

Narrower classes: Adenosylcobalamin de novo Biosynthesis; cob(II)yrinate a,c-diamide biosynthesis

Pathways whose reactions all fall in this class (19):
- 2-methyladeninyl adenosylcobamide biosynthesis from adenosylcobinamide-GDP (3 reactions)
- 4-methylphenyl adenosylcobamide biosynthesis from adenosylcobinamide-GDP (3 reactions)
- 5,6-dimethylbenzimidazole biosynthesis I (aerobic) (6 reactions)
- 5-hydroxybenzimidazolyl adenosylcobamide biosynthesis from adenosylcobinamide-GDP (3 reactions)
- 5-methoxy-6-methylbenzimidazolyl adenosylcobamide biosynthesis from adenosylcobinamide-GDP (3 reactions)
- 5-methoxybenzimidazolyl adenosylcobamide biosynthesis from adenosylcobinamide-GDP (3 reactions)
- 5-methylbenzimidazolyl adenosylcobamide biosynthesis from adenosylcobinamide-GDP (3 reactions)
- adeninyl adenosylcobamide biosynthesis from adenosylcobinamide-GDP (3 reactions)
- adenosylcobalamin biosynthesis from adenosylcobinamide-GDP I (3 reactions)
- adenosylcobalamin biosynthesis from adenosylcobinamide-GDP II (4 reactions)
- adenosylcobalamin biosynthesis I (anaerobic) (48 reactions)
- adenosylcobalamin biosynthesis II (aerobic) (40 reactions)
- adenosylcobinamide-GDP biosynthesis from cobyrinate a,c-diamide (8 reactions)
- aminopropanol phosphate biosynthesis I (2 reactions)
- benzimidazolyl adenosylcobamide biosynthesis from adenosylcobinamide-GDP (3 reactions)
- cob(II)yrinate a,c-diamide biosynthesis I (early cobalt insertion) (21 reactions)
- cob(II)yrinate a,c-diamide biosynthesis II (late cobalt incorporation) (13 reactions)
- phenyl adenosylcobamide biosynthesis from adenosylcobinamide-GDP (3 reactions)
- tetrapyrrole biosynthesis I (from glutamate) (8 reactions)